pcdh17 (ZFIN:ZDB-GENE-090608-3)
Organism: Danio rerio
Type: Gene Ontology causal activity model

Annotated activities:
- pcdh17 acts causally upstream of or within camera-type eye photoreceptor cell differentiation [PMID 22927092]
- pcdh17 acts causally upstream of or within retina development in camera-type eye [PMID 22927092]